MNXR203158: reaction in the MetaNetX namespace

Reaction: 7,8-epoxymelianol = protoglabretal
Mass and charge balanced.
Compounds:
- 7,8-epoxymelianol (MNXM1411684; chebi:231452), C30H48O5, charge 0, SMILES CC1(C)O[C@H]1[C@H]1C[C@@H]([C@@H]2CC[C@]3(C)[C@@]45O[C@@H]4C[C@H]4C(C)(C)[C@@H](O)CC[C@]4(C)[C@H]5CC[C@@]23C)C(O)O1
- protoglabretal (MNXM1411686; chebi:231454), C30H48O5, charge 0, SMILES CC1(C)O[C@H]1[C@H]1C[C@@H]([C@@H]2CC[C@]34C[C@]23CC[C@@H]2[C@@]3(C)CC[C@H](O)C(C)(C)[C@@H]3C[C@@H](O)[C@]24C)C(O)O1

The same reaction in each source database:
- Rhea 80299: 7,8-epoxymelianol = protoglabretal
